CTP biosynthesis via de novo pathway in Aeromonas hydrophila subsp. hydrophila (strain ATCC 7966 / DSM 30187 / BCRC 13018 / CCUG 14551 / JCM 1027 / KCTC 2358 / NCIMB 9240 / NCTC 8049)

Class: Pyrimidine metabolism

Sub-pathway: UDP from UMP (UMPK route)
Step 1 of 1: Uridylate kinase, gene pyrH (AHA_1175), UniProt A0KHG5, EC 2.7.4.22
  UMP + ATP = UDP + ADP [RHEA:24400]
  Regulation: Allosterically activated by GTP. Inhibited by UTP.
  Location: Cytoplasm
  Function: Catalyzes the reversible phosphorylation of UMP to UDP.
  Evidence for the pathway: by sequence model

Sub-pathway: CTP from UDP
Step 2 of 2: CTP synthase, gene pyrG (AHA_0820), UniProt A0KGH2, EC 6.3.4.2
  UTP + L-glutamine + ATP + H2O = CTP + L-glutamate + ADP + phosphate + 2 H(+) [RHEA:26426]
  L-glutamine + H2O = L-glutamate + NH4(+) [RHEA:15889]
  UTP + NH4(+) + ATP = CTP + ADP + phosphate + 2 H(+) [RHEA:16597]
  Regulation: Allosterically activated by GTP, when glutamine is the substrate; GTP has no effect on the reaction when ammonia is the substrate. The allosteric effector GTP functions by stabilizing the protein conformation that binds the tetrahedral intermediate(s) formed during glutamine hydrolysis. Inhibited by the product CTP, via allosteric rather than competitive inhibition.
  Function: Catalyzes the ATP-dependent amination of UTP to CTP with either L-glutamine or ammonia as the source of nitrogen. Regulates intracellular CTP levels through interactions with the four ribonucleotide triphosphates.
  Evidence for the pathway: by sequence model
